# Mitotic chromosome
Organism: Homo sapiens
Source: HPA subcellular, location

Members (75):
- ACTL6B, ANG, BMS1, BOP1, BRIX1, BYSL, C1orf159, CAPG, CCDC137, CCDC86, CENPH, DDX18, DDX21, DDX56, DENND4A, DNAJB13, DNTTIP1, DNTTIP2, DPPA4, DTWD1, DYRK1B, EBNA1BP2, EEF1AKMT3, ELL3, EMG1, EMX1, ETV4, EXOSC8, FAM131A, FAM3A, FANCE, FTSJ3, GET4, GNL3, H1-10, HOXA13, IQGAP3, KLHDC9, KRR1, LLPH, LRRN4, MAGIX, MED26, MKI67, MPHOSPH10, MYCL, NBN, NCL, NIFK, NOC2L
- NOL12, NOL7, NOL8, PAPSS1, PELO, PES1, PIN4, PRR19, RAD51AP2, RBL2, RBM34, RPF2, RRP1, RRP15, RRP1B, RSL1D1, SAMD1, SELENOO, SETD7, SURF6, TIGD1, TP53TG5, UTP6, XNDC1N, ZNF202